RPN1 (Homo sapiens): relations recorded in Comparative Toxicogenomics Database
Pathway Commons computed the links between genes from records about chemicals. Many just mean that two genes share a chemical or a treatment in the cited papers.

RPN1 has its expression controlled by INS [PMID 28628672].
RPN1 is affected by 17beta-estradiol [PMID 19167446, 20823114]; 3-isobutyl-1-methyl-7H-xanthine [PMID 28628672]; 4,4'-sulfonyldiphenol [PMID 34186270]; Aflatoxin B2 alpha [PMID 30157460]; Bisphenol B [PMID 34186270]; Delta(9)-tetrahydrocannabinol [PMID 29691375]; FR900359 [PMID 37730182]; Resveratrol [PMID 23557933]; acetylsalicylic acid [PMID 15928584]; benzo[a]pyrene [PMID 27901495]; bisphenol A [PMID 21786754, 30903817, 34186270]; bisphenol F [PMID 28628672, 34186270]; bucladesine [PMID 20823114]; caffeine [PMID 31195006, 35688186]; coumestrol [PMID 19167446]; cyclosporin A [PMID 20106945, 25270620, 25562108]; dexamethasone [PMID 28628672]; doxorubicin [PMID 29803840]; folic acid [PMID 21867686]; indometacin [PMID 28628672]; ivermectin [PMID 32959892]; medroxyprogesterone acetate [PMID 20823114]; ozone [PMID 35430440]; ribonucleotide; thapsigargin [PMID 22378314].
RPN1 is affected by titanium dioxide [PMID 30910687]; tunicamycin [PMID 22378314, 29453283].